MNXR117718: RXN-12732.c

Reaction: 3-dimethylselenopropanal + NH4(+) + H2O2 = dimethylselenopropanoate-amine + O2 + H2O
Mass and charge balanced.
EC numbers: 1.4.3

The same reaction in each source database:
- MetaCyc RXN-12732: dimethylselenopropanoate-amine + dioxygen + H2O => 3-dimethylselenopropanal + ammonium + hydrogen peroxide
- ModelSEED rxn23138 (RXN-12732.c): H2O + O2 + DMSeP-amine = NH3 + H2O2 + 3-dimethylselenopropionaldehyde
- ModelSEED rxn42023: H2O + O2 + DMSeP-amine = H2O2 + NH4+ + 3-dimethylselenopropionaldehyde
